hsa-miR-137
Homo sapiens, DIANA-TarBase

Experimentally supported targets (110):
EIF4G1 NFIX SECISBP2L PIK3C3 PDS5A EMP1 UPF2 DDX5 FHIP2A VPS13A SMC1A RANBP2 MTIF2 PRPF4 NAB1 MCL1 RUNX1T1 SON ABCD3 ZFYVE16 FAM167A PPM1A JAZF1 GOLGA8B ARHGEF7
HECTD1 IRAK1 PAFAH1B2 SBNO1 TP53BP1 ASPH MED13L EXT1 PMPCB PKP4 CAVIN1 TNFRSF11A AXL MYO1B RASAL2 ZC3H11A CASP3 SGK1 ITGAV ATXN7L3B MARCHF8 COL5A1 ZFR GLS RPA1
THBS1 ADM H3-3B UEVLD RIC1 NONO SRPK1 PNPLA6 SNAPC4 NRP1 GIGYF2 GAPDH SLC20A1 COQ7 PARD3 TRAK2 G3BP1 DCUN1D3 ABI3BP MCFD2 PALB2 PDIA6 SSR3 RAB14 PAQR3
PIKFYVE EIF1 C6orf62 CANX GOLGB1 PTGS2 ATG7 PLEKHA6 CTSZ MFAP3 MEX3C PPP1CB HERC1 RYK MAP4 TCEAL4 RPS27L ITPR2 GREM1 YAP1 CARNMT1 RPL28 IBTK UBE2G2 NECAP1
NOTCH2 ATP2A2 SEC23A SETD5 ASAP2 ARHGAP35 GOLGA3 TNRC6A SRPRA COG3
